Cobalamin regulon
Pseudomonas aeruginosa PAO1, RegPrecise 3

Biological process: Cobalamin biosynthesis
Effector: Adenosylcobalamin
Regulator family: RF00174
Regulog: Cobalamin - Pseudomonadaceae
Regulator type: RNA regulatory element
Size: 24 genes in 5 operons
Method: comparative genomics reconstruction; positions are relative to the first gene's start codon

Regulated operons:
- cobG-cbiC-cbiL-cbiGH. Element: GCATAATAGCGCGTT... at -252 (score 87.8). Genes: cobG (PA2906): Cobalamin biosynthesis protein CobG; cbiC (PA2905): Cobalt-precorrin-8x methylmutase (EC 5.4.1.2); cbiL (PA2904): Cobalt-precorrin-2 C20-methyltransferase (EC 2.1.1.130); cbiGH (PA2903): Cobalamin biosynthesis protein CbiG / Cobalt-precorrin-3b C17-methyltransferase.
- btuB2-btuR-cbiA-bluB-cbiB-cobD-cbiP-cobU-cobT-cobC-cobS. Element: CTGCGCGCCTTGCGA... at -303 (score 82.3). Genes: btuB2 (PA1271): Outer membrane vitamin B12 receptor BtuB; btuR (PA1272): Cob(I)alamin adenosyltransferase (EC 2.5.1.17); cbiA (PA1273): Cobyrinic acid A,C-diamide synthase; bluB (PA1274): Cobalamin biosynthesis protein BluB @ 5,6-dimethylbenzimidazole synthase, flavin destructase family; cbiB (PA1275): Adenosylcobinamide-phosphate synthase; cobD (PA1276): L-threonine 3-O-phosphate decarboxylase (EC 4.1.1.81); cbiP (PA1277): Cobyric acid synthase; cobU (PA1278): Adenosylcobinamide-phosphate guanylyltransferase (EC 2.7.7.62); cobT (PA1279): Nicotinate-nucleotide--dimethylbenzimidazole phosphoribosyltransferase (EC 2.4.2.21); cobC (PA1280): Alpha-ribazole-5'-phosphate phosphatase (EC 3.1.3.73); cobS (PA1281): Cobalamin synthase.
- cbtA-cobE-cbiF. Element: CTAGGCGGGTTGTCC... at -58 (score 77.8). Genes: cbtA (PA2946): Predicted cobalt transporter CbtA; cobE (PA2947): Cobalamin biosynthesis protein CobE; cbiF (PA2948): Cobalt-precorrin-4 C11-methyltransferase (EC 2.1.1.133).
- btuB-btuD-btuF-btuC. Element: CCATCCGGCCCGTTC... at -303 (score 112.9). Genes: btuB (PA2911): Outer membrane vitamin B12 receptor BtuB; btuD (PA2912): Vitamin B12 ABC transporter, ATPase component BtuD; btuF (PA2913): Vitamin B12 ABC transporter, B12-binding component BtuF; btuC (PA2914): Vitamin B12 ABC transporter, permease component BtuC.
- PA2945-cobN. Element: CGTAGCCTTGCCGGT... at -238 (score 104.6). Genes: PA2945: CobW GTPase involved in cobalt insertion for B12 biosynthesis; cobN (PA2944): CobN component of cobalt chelatase involved in B12 biosynthesis.
